Reaction: Fluconazole <-> Fluconazole (SABIO-RK)

Candida albicans: enzyme, MDR1 (Q5ABU7). Source: Fluconazole transport into Candida albicans secretory vesicles by the membrane proteins Cdr1p, Cdr2p, and Mdr1p (PMID 20348384).
  - Fluconazole => Fluconazole; rate law Michaelis-Menten; recombinant; 37 °C; Vmax 9.833e-12 ± 1e-12 mol s^-1 g^-1, Km(Fluconazole) 3.5e-06 ± 1.2e-06 M, concentration(Fluconazole) 4e-07 to 9e-06 M